Organism: Staphylococcus haemolyticus (strain JCSC1435)

Sub-pathway: D-ribose 5-phosphate from beta-D-ribopyranose
Step 1 of 2: D-ribose pyranase, gene rbsD (SH0176), UniProt Q4LA40, EC 5.4.99.62
  beta-D-ribopyranose = beta-D-ribofuranose [RHEA:25432]
  Location: Cytoplasm
  Evidence for the pathway: by sequence model

Pathway: D-ribose degradation (carbohydrate metabolism) in Staphylococcus haemolyticus (strain JCSC1435).
